Text mining of the figure suggests these Homo sapiens genes: XBP1, ELF2, ATF4, ATF6

Caption: Simplified depiction of the three arms of the unfolded stress response stress-responsive signaling pathway courtesy of Lars Plate. ER, Endoplasmic reticulum; ERAD, ER-associated degradation. (Figure from ; adapted, with permission, from Elsevier © 2010.)
Paper: Pharmacologic Approaches for Adapting Proteostasis in the Secretory Pathway to Ameliorate Protein Conformational Diseases. Jeffery W. Kelly. Cold Spring Harb Perspect Biol. 2020 May;12(5):a034108. PMC7197434, F2
Pathway figure: Pharmacologic Approaches for Adapting Proteostasis in the Secretory Pathway to Ameliorate Protein Conformational Diseases
